Galactose metabolism in Salmonella agona (strain SL483)

Class: Carbohydrate metabolism

Member: Galactokinase, gene galK (SeAg_B0810), UniProt B5F052, EC 2.7.1.6
  alpha-D-galactose + ATP = alpha-D-galactose 1-phosphate + ADP + H(+) [RHEA:13553]
  Location: Cytoplasm
  Function: Catalyzes the transfer of the gamma-phosphate of ATP to D-galactose to form alpha-D-galactose-1-phosphate (Gal-1-P).
  Evidence for the pathway: by sequence model
